Fur leader peptide (uof, b4637, UniProt A8DYP9)

Organism: Escherichia coli K-12 MG1655
General function: regulation of translation
Specific function: Cotranscribed with fur, it is essential for fur translation. The fur ribosomal binding site (RBS) is occluded by the 5'-mRNA secondary structure, which is opened by uof translation.

Gene Ontology
Function: regulation of translation